LCNL1 (Homo sapiens): relations recorded in Comparative Toxicogenomics Database

LCNL1 is affected by benzo[a]pyrene [PMID 27901495]; clothianidin [PMID 29044138]; prothioconazole [PMID 35048155]; valproic acid [PMID 29154799].